Type: protein
Organism: Homo sapiens

Targets:
- [this protein] down-regulates the activity of SCN10A by binding. PMID 20679355
- [this protein] down-regulates the activity of SCN11A by binding. PMID 20679355
- [this protein] down-regulates the activity of SCN1A by binding. PMID 20679355
- [this protein] down-regulates the activity of SCN2A by binding. PMID 20679355
- [this protein] down-regulates the activity of SCN3A by binding. PMID 20679355
- [this protein] down-regulates the activity of SCN4A by binding. PMID 20679355
- [this protein] down-regulates the activity of SCN5A by binding. PMID 20679355
- [this protein] down-regulates the activity of SCN8A by binding. PMID 20679355
- [this protein] down-regulates the activity of SCN9A by binding. PMID 20679355

Regulator: FGF13
Identifier: Q92913
Protein name: Fibroblast growth factor 13